Organism: Mycoplasma mycoides subsp. mycoides SC (strain CCUG 32753 / NCTC 10114 / PG1)

Sub-pathway: L-seryl-tRNA(Sec) from L-serine and tRNA(Sec)
Step 1 of 1: Serine--tRNA ligase, gene serS (MSC_0066), UniProt Q6MUG5, EC 6.1.1.11
  tRNA(Ser) + L-serine + ATP = L-seryl-tRNA(Ser) + AMP + diphosphate + H(+) [RHEA:12292]
  tRNA(Sec) + L-serine + ATP = L-seryl-tRNA(Sec) + AMP + diphosphate + H(+) [RHEA:42580]
  Location: Cytoplasm
  Function: Catalyzes the attachment of serine to tRNA(Ser). Is also able to aminoacylate tRNA(Sec) with serine, to form the misacylated tRNA L-seryl-tRNA(Sec), which will be further converted into selenocysteinyl-tRNA(Sec).
  Evidence for the pathway: by sequence model

Pathway: selenocysteinyl-tRNA(Sec) biosynthesis (aminoacyl-trna biosynthesis) in Mycoplasma mycoides subsp. mycoides SC (strain CCUG 32753 / NCTC 10114 / PG1).
